manganese chloride
organism not stated, Comparative Toxicogenomics Database, MeSH C025340

Manganese chloride results in decreased activity of protein mutant form:
- NPR1 (PMID 19393286)

Interactions in context:
- [1,1-bis(3'-indolyl)-1-(4-trifluoromethylphenyl)methane binds to and results in increased activity of PPARG protein] inhibits the reaction [[manganese chloride co-treated with IFNG protein co-treated with TNF protein] results in increased expression of BAX protein] (PMID 18041089)
- manganese chloride inhibits the reaction [HGF protein binds to MET protein] (PMID 15161915)
- [1,1-bis(3'-indolyl)-1-(4-trifluoromethylphenyl)methane binds to and results in increased activity of PPARG protein] inhibits the reaction [[manganese chloride co-treated with TNF protein co-treated with IFNG protein] promotes the reaction [NCOR2 protein binds to NOS2 enhancer]] (PMID 18041089)
- [1,1-bis(3'-indolyl)-1-(4-trifluoromethylphenyl)methane binds to and results in increased activity of PPARG protein] inhibits the reaction [[manganese chloride co-treated with TNF protein co-treated with IFNG protein] promotes the reaction [RELA protein binds to NOS2 promoter]] (PMID 18041089)
- [1,1-bis(3'-indolyl)-1-(4-trifluoromethylphenyl)methane binds to and results in increased activity of PPARG protein] inhibits the reaction [[manganese chloride co-treated with TNF protein co-treated with IFNG protein] results in increased expression of NOS2 mRNA] (PMID 18041089)
- [1,1-bis(3'-indolyl)-1-(4-trifluoromethylphenyl)methane binds to and results in increased activity of PPARG protein] inhibits the reaction [[manganese chloride co-treated with TNF protein co-treated with IFNG protein] results in increased expression of NOS2 protein] (PMID 18041089)
- [1,1-bis(3'-indolyl)-1-(4-trifluoromethylphenyl)methane binds to and results in increased activity of PPARG protein] inhibits the reaction [manganese chloride promotes the reaction [[IFNG protein co-treated with TNF protein] results in increased chemical synthesis of Nitric Oxide]] (PMID 18041089)
- [1,1-bis(3'-indolyl)-1-(4-trifluoromethylphenyl)methane binds to and results in increased activity of PPARG protein] results in decreased susceptibility to [manganese chloride co-treated with IFNG protein co-treated with TNF protein] (PMID 18041089)
- 1,2-Dihydroxybenzene-3,5-Disulfonic Acid Disodium Salt inhibits the reaction [manganese chloride promotes the reaction [[IL11B protein co-treated with IFNG protein] results in increased expression of IL6 mRNA]] (PMID 12009774)
- 1H-(1,2,4)oxadiazolo(4,3-a)quinoxalin-1-one inhibits the reaction [[manganese chloride co-treated with IFNG protein co-treated with TNF protein] results in increased abundance of Cyclic GMP] (PMID 18335517)
- [2-amino-5,6-dihydro-6-methyl-4H-1,3-thiazine results in decreased activity of NOS2 protein] results in decreased susceptibility to [manganese chloride co-treated with IFNG protein co-treated with TNF protein] (PMID 18041089)
- [2-chloro-5-nitrobenzanilide binds to and results in decreased activity of PPARG protein] promotes the reaction [manganese chloride promotes the reaction [[IFNG protein co-treated with TNF protein] results in increased chemical synthesis of Nitric Oxide]] (PMID 18041089)
- Acetylcysteine inhibits the reaction [manganese chloride promotes the reaction [[IL11B protein co-treated with IFNG protein] results in increased expression of IL6 mRNA]] (PMID 12009774)
- [manganese chloride co-treated with IFNG protein co-treated with TNF protein] results in increased abundance of Cyclic GMP (PMID 18335517)
- [manganese chloride co-treated with TNF protein co-treated with IFNG protein] promotes the reaction [NCOR2 protein binds to NOS2 enhancer] (PMID 18041089)
- [manganese chloride co-treated with TNF protein co-treated with IFNG protein] promotes the reaction [RELA protein binds to NOS2 promoter] (PMID 18041089)
- [manganese chloride co-treated with TNF protein co-treated with IFNG protein] results in increased expression of NOS2 mRNA (PMID 18041089)
- [manganese chloride co-treated with TNF protein co-treated with IFNG protein] results in increased expression of NOS2 protein (PMID 18041089)
- manganese chloride promotes the reaction [[IFNG protein co-treated with TNF protein] results in increased chemical synthesis of Nitric Oxide] (PMID 18041089)
- manganese chloride promotes the reaction [[IL11B protein co-treated with IFNG protein] results in increased expression of IL6 mRNA] (PMID 12009774)
- manganese chloride promotes the reaction [[Lipopolysaccharides co-treated with IFNG protein] results in increased abundance of and results in increased secretion of Dinoprostone] (PMID 17084486)
- manganese chloride promotes the reaction [[Lipopolysaccharides co-treated with IFNG protein] results in increased expression of PTGS2 mRNA] (PMID 17084486)
- manganese chloride promotes the reaction [[Lipopolysaccharides co-treated with IFNG protein] results in increased expression of PTGS2 protein] (PMID 17084486)
- NFKBIA protein inhibits the reaction [[2-amino-5,6-dihydro-6-methyl-4H-1,3-thiazine results in decreased activity of NOS2 protein] results in decreased susceptibility to [manganese chloride co-treated with IFNG protein co-treated with TNF protein]] (PMID 18041089)
- S-Nitroso-N-Acetylpenicillamine inhibits the reaction [[2-amino-5,6-dihydro-6-methyl-4H-1,3-thiazine results in decreased activity of NOS2 protein] results in decreased susceptibility to [manganese chloride co-treated with IFNG protein co-treated with TNF protein]] (PMID 18041089)
- [trichostatin A results in increased susceptibility to manganese chloride] which results in increased expression of NFE2L2 mRNA (PMID 29054681)
- mitoquinone inhibits the reaction [manganese chloride promotes the reaction [Lipopolysaccharides results in increased expression of NOS2 protein]] (PMID 15010209)
- Reactive Oxygen Species affects the reaction [manganese chloride promotes the reaction [Lipopolysaccharides results in increased expression of NOS2 protein]] (PMID 15010209)
- [Octoxynol co-treated with manganese chloride] results in increased activity of NPR1 protein (PMID 19393286)
- [manganese chloride co-treated with Iron] affects the expression of SOD3 mRNA (PMID 12387356)

Effects on cell and tissue processes:
- manganese chloride inhibits the reaction [Cadmium Chloride results in increased calcium ion import], in Cerebellum, Neurons, Cells, Cultured (PMID 29100878)
- [[manganese chloride results in increased abundance of Manganese] co-treated with [Copper Sulfate results in increased abundance of Copper]] results in increased glutathione binding (PMID 30537864)
